EC 1.16.1.8: [methionine synthase] reductase (BRENDA) (part 1 of 2)
Reaction: 2 [methionine synthase]-methylcob(I)alamin + 2 S-adenosylhomocysteine + NADP+ = 2 [methionine synthase]-cob(II)alamin + NADPH + H+ + 2 S-adenosyl-L-methionine
Class: Oxidoreductases > Oxidizing metal ions > With NAD+ or NADP+ as acceptor
Synonyms: EC 2.1.1.135, Methionine synthase cob(II)alamin reductase (methylating), Methionine synthase reductase, MSR, MTRR, NADPH-dependent diflavin oxidoreductase, Reductase, methionine synthase
MetaCyc pathways: cobalamin salvage (eukaryotic)

Protein in Homo sapiens: MTRR (Q9UBK8) (patients with homocystinuria) [Leclerc 1998]; MTRR (Q9UBK8) (MTRR (Q9UBK8): variant I22/S175; MTRR (Q9UBK8): variant M22/S175) [Olteanu 2002]; variant I22/L175; variant M22/S175 [Olteanu 2004]; studied in [Olteanu 2001, Wolthers 2007a, Wolthers 2007b, Rigby 2011, Han 2012, Zhao 2012]; variant I22M [Wilson 1999]; postmenopausal women, certain genetic polymorphisms of enzyme leading to a reduced activity may cause hyperhomocysteinemia and affect bone metabolism [Kim 2006]; expression by baculovirus-infected insect cells [Yamada 2006]; MTRR (Q9UBK8) [Meints 2011, Meints 2013, Meints 2014, Haque 2014, Garcia-Minguillan 2014, Cheng 2015]
Reaction and mechanism in Homo sapiens: 2 [methionine synthase]-methylcob(III)alamin + 2 S-adenosyl-L-homocysteine + NADP+ = 2 [methionine synthase]-cob(II)alamin + NADPH + H+ + 2 S-adenosyl-L-methionine (mechanism for the NADPH-catalyzed reduction of diflavin oxidoreductases, overview) [Meints 2013]; 2 [methionine synthase]-methylcob(III)alamin + 2 S-adenosyl-L-homocysteine + NADP+ = 2 [methionine synthase]-cob(II)alamin + NADPH + H+ + 2 S-adenosyl-L-methionine (hydride transfer and interflavin electron transfer are two catalytic steps represented by two distinct kinetic phases leading to transient formation of the FAD hydroquinone) [Meints 2014]
Natural substrates and products in Homo sapiens: [Methionine synthase]-cob(II)alamin + NADPH + S-adenosyl-L-methionine -> ? (the enzyme is involved in reductive activation of methionine synthase:) [Leclerc 1998]; [Methionine synthase]-cob(II)alamin + NADPH + S-adenosyl-L-methionine -> ? (patients of the cblE complementation group of disorders of folate/cobalamin metabolism who are defective in reductive activation of methionine synthase exhibit megablastic anemia, developmental delay, hyperhomocysteinemia, and hypomethioninemia) [Leclerc 1998]; difference in the relative efficiency of the very common polymorphic variant of the enzyme, I22M, suggests a molecular mechanism underlying the risk associated wiith the M22 allele for mild hyperhomocysteinemia [Olteanu 2002]; biological implications of an attenuated mechanism of MS reactivation by MSR on methionine and folate metabolism, overview [Wolthers 2007a]; [methionine synthase]-methylcob(I)alamin + S-adenosylhomocysteine + NADP+ <=> [methionine synthase]-cob(II)alamin + NADPH + S-adenosyl-L-methionine [Wolthers 2007a]; [methionine synthase]-methylcob(I)alamin + S-adenosylhomocysteine + NADP+ <=> [methionine synthase]-cob(II)alamin + NADPH + S-adenosyl-L-methionine (MSR is a NADPH-dependent diflavin oxidoreductase required for the reductive regeneration of catalytically inert cob(II)alamin to cob(I)alamin, complex formation between the substrate's activation domain and MSR, and the substrate's activation domain and the isolated FMN-binding domain of MSR. Weshow that the MS activation domain interacts directly with the FMN-binding domain of MSR, overview) [Wolthers 2007b]; 2 [methionine synthase]-methylcob(I)alamin + 2 S-adenosylhomocysteine + NADP+ -> 2 [methionine synthase]-cob(II)alamin + NADPH + H+ + 2 S-adenosyl-L-methionine [Meints 2011, Meints 2013]; 2 [methionine synthase]-cob(II)alamin + NADPH + H+ + 2 S-adenosyl-L-methionine -> 2 [methionine synthase]-methylcob(I)alamin + 2 S-adenosylhomocysteine + NADP+ [Meints 2014, Haque 2014, Garcia-Minguillan 2014]
Substrates and products in Homo sapiens: [Methionine synthase]-cob(II)alamin + NADPH + S-adenosyl-L-methionine -> [Methionine synthase]methylcob(I)alamin + S-adenosylhomocysteine + NADP+ [Leclerc 1998, Olteanu 2001]; [methionine synthase]-cob(II)alamin + S-adenosyl-L-methionine + 2,6-dichlorophenolindophenol -> [methionine synthase]methylcob(I)alamin + S-adenosylhomocysteine + ? [Olteanu 2002]; [methionine synthase]-cob(II)alamin + S-adenosyl-L-methionine + 3-acetylpyridine adenine dinucleotide phosphate -> [methionine synthase]methylcob(I)alamin + S-adenosylhomocysteine + ? [Olteanu 2002]; [methionine synthase]-cob(II)alamin + S-adenosyl-L-methionine + doxorubicin -> [methionine synthase]methylcob(I)alamin + S-adenosylhomocysteine + ? [Olteanu 2002]; [methionine synthase]-cob(II)alamin + S-adenosyl-L-methionine + ferricyanide -> [methionine synthase]methylcob(I)alamin + S-adenosylhomocysteine + ? [Olteanu 2002]; [methionine synthase]-cob(II)alamin + S-adenosyl-L-methionine + menadione -> [methionine synthase]methylcob(I)alamin + S-adenosylhomocysteine + ? [Olteanu 2002]; [methionine synthase]-cob(II)alamin + NADH + S-adenosyl-L-methionine -> [methionine synthase]methylcob(I)alamin + S-adenosylhomocysteine + NAD+ [Olteanu 2001]; [methionine synthase]-cob(II)alamin + NADPH + S-adenosylmethionine -> [methionine synthase]-methylcob(I)alamin + NADPH + S-adenosylhomocysteine (in presence of methionine synthase reductase, holoenzyme formation from apomethionine synthase and methylcobalamin is significantly enhanced due to stabilization of apomethionine synthase. In addition to reductase activity, methionine synthase reductase serves as a special chaperone for methionine synthase. It also has reductase activity for the reaction of aquacobalamin to cob(II)alamin) [Yamada 2006]; the enzyme catalyzes also the inhibition of reduction of cytochrome c3+ [Wolthers 2007a]; [methionine synthase]-methylcob(I)alamin + S-adenosylhomocysteine + NADP+ <=> [methionine synthase]-cob(II)alamin + NADPH + S-adenosyl-L-methionine (MSR is a flavoprotein that regenerates the active form of cobalamin-dependent methionine synthase) [Wolthers 2007a]; [methionine synthase]-methylcob(I)alamin + S-adenosylhomocysteine + NADP+ <=> [methionine synthase]-cob(II)alamin + NADPH + S-adenosyl-L-methionine (interaction of the enzyme with the substrate enzyme methionine synthase via the C-terminal domain involves the residues K987 and K1071, interaction with substrate mutants K987T and K1071T is affected, structure-function relationship, overview) [Wolthers 2007b]
Substrates and products in Homo sapiens: 2 [methionine synthase]-methylcob(I)alamin + 2 S-adenosylhomocysteine + NADP+ -> 2 [methionine synthase]-cob(II)alamin + NADPH + H+ + 2 S-adenosyl-L-methionine (the enzyme catalyzes the oxidation of NADPH and shuttles electrons via its FAD and FMN cofactors to inactive MScob(II)alamin) [Meints 2011]; the enzyme catalyzes the reduction of cytochrome c3+ with NADPH and NADH [Meints 2011, Meints 2013]; 2 [methionine synthase]-methylcob(I)alamin + 2 S-adenosylhomocysteine + NADP+ -> 2 [methionine synthase]-cob(II)alamin + NADPH + H+ + 2 S-adenosyl-L-methionine (the enzyme transfers reducing equivalents from NADPH via an FAD and FMN cofactor to a redox partner protein. hydride transfer from NADPH to FAD requires displacement of a conserved tryptophan that lies coplanar to the FAD isoalloxazine ring) [Meints 2013]; fully reduced enzyme reaction with excess of cytochrome c, kinetics, overview. The NADPH-bound, fully reduced MSR completes most of its first turnover within the mixing dead time of the instrument, leaving only approximately 28% of the first turnover observable [Haque 2014]
Cofactors in Homo sapiens: FAD (contains both FAD and FMN. The values of the midpoint potentials are -236 mV FAD oxidized/semiquinone and -264 mV FAD semiquinone/hydroquinone, variant M22/S175) [Olteanu 2004]; FAD (contains both FAD and FMN. The values of the midpoint potentials are -252 mV FAD oxidized/semiquinone and -285 mV FAD semiquinone/hydroquinone, variant I22/L175) [Olteanu 2004]; FMN (contains both FAD and FMN. The values of the midpoint potentials are -103 mV FMN oxidized/semiquinone and -175 mV FMN semiquinone/hydroquinone, variant I22/L175) [Olteanu 2004]; FMN (contains both FAD and FMN. The values of the midpoint potentials are -114 mV FMN oxidized/semiquinone and -212 mV FMN semiquinone/hydroquinone, variant M22/S175) [Olteanu 2004]; FAD (dual flavoprotein with an equimolar concentration of FAD, 0.9 mol per mol of enzyme, and FMN, 1.1 mol per mol of enzyme) [Olteanu 2001]; FMN (dual flavoprotein with an equimolar concentration of FAD, 0.9 mol per mol of enzyme, and FMN, 1.1 mol per mol of enzyme) [Olteanu 2001]; NADH (can replace NADPH but only at significantly higher and nonphysiological concentrations) [Olteanu 2001]; NADPH (preferred electron donor) [Olteanu 2001]; FAD (MSR contains one FAD and one FMN cofactor per polypeptide and functions in the sequential transfer of reducing equivalents from NADPH to MS via its flavin centers) [Wolthers 2007a]; FMN (MSR contains one FAD and one FMN cofactor per polypeptide and functions in the sequential transfer of reducing equivalents from NADPH to MS via its flavin centers) [Wolthers 2007a]; NAD(H) is a poor cofactor [Wolthers 2007a]; NADP+ (dependent on, binding structure, overview, the NADP+-bound FNR-like module of MSR spans the NADP(H)-binding domain, the FAD-binding domain, the connecting domain, and part of the extended hinge region) [Wolthers 2007a]; NADPH (dependent on, binding structure, overview, the NADP+-bound FNR-like module of MSR spans the NADP(H)-binding domain, the FAD-binding domain, the connecting domain, and part of the extended hinge region) [Wolthers 2007a]; FAD (midpoint reduction potential) [Wolthers 2007b]; FMN (midpoint reduction potential) [Wolthers 2007b]; NADP+ [Wolthers 2007b, Meints 2013]; NADPH [Wolthers 2007b, Meints 2014, Haque 2014, Garcia-Minguillan 2014]; FAD [Rigby 2011, Meints 2013]; FAD (the enzyme is a diflavin oxidoreductase, binding structure, overview) [Meints 2011]; FMN (the enzyme is a diflavin oxidoreductase, binding structure, overview) [Meints 2011]; NADP+ (binding structure, overview) [Meints 2011]
Cofactors in Homo sapiens: FMN [Meints 2013]; FAD (the proximal FAD histidine residue accelerates proton-coupled electron transfer from FADH2 to the higher potential FMN) [Meints 2014]; FMN (the proximal FAD histidine residue accelerates proton-coupled electron transfer from FADH2 to the higher potential FMN) [Meints 2014]; mechanism of NADPH reduction of a diflavin enzyme, overview [Meints 2014]; FAD (a dual-flavin reductase) [Haque 2014]; FMN (a dual-flavin reductase) [Haque 2014]; structure-based analysis of the cofactor domain interfaces, overview [Haque 2014]; FAD (the C-terminal domain of MTRR binds FAD) [Garcia-Minguillan 2014]; FMN (the N-terminal domain of MTRR binds flavin mononucleotide) [Garcia-Minguillan 2014]; a riboflavin-dependent enzyme [Garcia-Minguillan 2014]
Inhibitors (-) in Homo sapiens: 2',5'-ADP (inhibition of MSR-catalyzed reduction of cytochrome c3+) [Wolthers 2007a]; NADP+ (inhibition of MSR-catalyzed reduction of cytochrome c3+) [Wolthers 2007a]; 2',5'-ADP (competitive inhibition) [Meints 2011, Meints 2013]; NADP+ (competitive inhibition in the reaction with NADPH and cytochrome c3+ as substrates, overview) [Meints 2011, Meints 2013]; NADP+ [Meints 2014]
Ki in Homo sapiens: steady-state inhibition studies [Wolthers 2007a]; 0.0014 mM for 2',5'-ADP (inhibition of reduction of cytochrome c3+) [Wolthers 2007a]; 0.036 mM for NADP+ (inhibition of reduction of cytochrome c3+) [Wolthers 2007a]; 0.0001 mM for 2',5'-ADP (pH 7.5, 25°C, mutant W697F, with cytochrome c3+) [Meints 2013]; 0.0007 mM for 2',5'-ADP (pH 7.5, 25°C, mutant W697Y, with cytochrome c3+) [Meints 2013]; 0.0014 mM for 2',5'-ADP (pH 7.5, 25°C, wild-type enzyme) [Meints 2013]; 0.003 mM for NADP+ (pH 7.5, 25°C, mutant W697F, with cytochrome c3+) [Meints 2013]; 0.0042 mM for NADP+ (pH 7.5, 25°C, mutant W697Y, with cytochrome c3+) [Meints 2013]; 0.037 mM for NADP+ (pH 7.5, 25°C, wild-type enzyme) [Meints 2013]; 0.0291 mM for NADP+ (pH 7.5, 25°C, recombinant mutant A312Q) [Meints 2014]; 0.0369 mM for NADP+ (pH 7.5, 25°C, recombinant wild-type enzyme) [Meints 2014]; 0.0729 mM for NADP+ (pH 7.5, 25°C, recombinant mutant A312H) [Meints 2014]
KM in Homo sapiens: 0.0023 mM for 2,6-dichlorophenolindophenol (variant I22/S175) [Olteanu 2002]; 0.0038 mM for 2,6-dichlorophenolindophenol (variant I22/S175) [Olteanu 2002]; 0.0177 mM for menadione (variant I22/S175) [Olteanu 2002]; 0.0177 mM for 3-acetylpyridine adenine dinucleotide phosphate (variant I22/S175) [Olteanu 2002]; 0.018 mM for menadione (variant I22/S175) [Olteanu 2002]; 0.018 mM for 3-acetylpyridine adenine dinucleotide phosphate (variant I22/S175) [Olteanu 2002]; 0.0286 mM for doxorubicin (variant I22/S175) [Olteanu 2002]; 0.0366 mM for doxorubicin (variant I22/S175) [Olteanu 2002]; 0.663 mM for ferricyanide (variant I22/S175) [Olteanu 2002]; 0.774 mM for ferricyanide (variant I22/S175) [Olteanu 2002]; 0.00264 mM for NADPH [Olteanu 2001]; isothermal titration calorimetry reveals a binding constant of 0.037 and 0.002 mM for binding of NADP+ and 2',5'-ADP, respectively, for the ligand-protein complex formed with full-length MSR or the isolated FNR module [Wolthers 2007a]; 0.00289 mM for NADPH (pH 7.5, 25°C) [Wolthers 2007a]; lack of control on the thermodynamics and kinetics of electron transfer in MSR, overview [Wolthers 2007b]; steady-state kinetics analysis of wild-type and mutant enzymes with cytochrome c3+ and NADPH as substrates, overview [Meints 2011, Meints 2013]; stopped-flow and steady-state kinetic analysis [Meints 2014]; 0.0024 mM for NADPH (pH 7.5, 25°C, recombinant wild-type enzyme) [Meints 2014]; 0.0062 mM for NADPH (pH 7.5, 25°C, recombinant mutant A312Q) [Meints 2014]; 0.015 mM for NADPH (pH 7.5, 25°C, recombinant mutant A312H) [Meints 2014]; stopped-flow spectroscopy, single turnover methods and a kinetic model relating electron flux through the enzyme to its conformational setpoint and its rates of conformational switching, kinetic model for electron flux through a dual-flavin enzyme, overview [Haque 2014]
kcat in Homo sapiens: 0.43 s-1 for 2,6-dichlorophenolindophenol (variant I22/S175) [Olteanu 2002]; 0.86 s-1 for 3-acetylpyridine adenine dinucleotide phosphate (variant I22/S175) [Olteanu 2002]; 1.61 s-1 for menadione (variant I22/S175) [Olteanu 2002]; 1.61 s-1 for doxorubicin (variant I22/S175) [Olteanu 2002]; 8.24 s-1 for ferricyanide (variant I22/S175) [Olteanu 2002]; 3.92 s-1 for NADPH (pH 7.5, 25°C) [Wolthers 2007a]; 3.6 s-1 for NADPH (pH 7.5, 25°C, recombinant mutant A312H) [Meints 2014]; 7.2 s-1 for NADPH (pH 7.5, 25°C, recombinant wild-type enzyme) [Meints 2014]; 7.8 s-1 for NADPH (pH 7.5, 25°C, recombinant mutant A312Q) [Meints 2014]
Specific activity in Homo sapiens: 1.56 µmol/min/mg [Olteanu 2001]
Function in Homo sapiens: metabolism (the MTRR gene is involved in tumorigenesis by regulating DNA methylation through activation of methionine synthase) [Han 2012]; genotyping for the A66G polymorphism and analysis of the association with cancer risk reveals that the G allele and GG variant genotypes are associated with a significantly increased cancer risk [Han 2012]; physiological function (methionine synthase reductase, a diflavin oxidoreductase, plays a vital role in methionine and folate metabolism by sustaining methionine synthase activity) [Meints 2011]; malfunction (the c.56+781 A>C (rs326119) variant of intron-1 of MTRR significantly increases the risk of congenital heart disease in the Han Chinese population and is highly related to septation defects. The c.56+781 C allele profoundly decreases MTRR transcription. Phenotype, overview) [Zhao 2012]; physiological function (methionine synthase reductase is essential for the adequate remethylation of homocysteine, which is the dominant pathway for homocysteine removal during early embryonic development) [Zhao 2012]; metabolism (the enzyme enzyme plays a key role in homocysteine metabolism) [Garcia-Minguillan 2014]; effects of the MTRR genotype on human status with respect to vitmain B6, plasma folate, homocysteine, and plasma cobalamine levels, modeling, detailed overview [Garcia-Minguillan 2014]; physiological function (roles of methionine synthase, MS, and methylenetetrahydrofolate reductase, MTHFR, and methionine synthase reductase, MTRR, in the folate cycle and homocysteine remethylation, overview) [Garcia-Minguillan 2014]; malfunction (analysis of correlations of single nucleotide polymorphisms and various malformation anomalies, overview) [Cheng 2015]
Expression in Homo sapiens: down-regulated (the c.56+781 A>C (rs326119) variant of intron-1 of MTRR significantly increases the risk of congenital heart disease in the Han Chinese population. The c.56+781 C allele profoundly decreases MTRR transcription) [Zhao 2012]
Localisation in Homo sapiens: soluble [Olteanu 2001]
Source tissue in Homo sapiens: heart (in vivo quantitative real-time PCR analysis of MTRR mRNA in cardiac tissue samples from congenital heart disease patients, overview) [Zhao 2012]
Variants in Homo sapiens: I22M (natural occuring polymorphism, no significant association with bone mineral density or serum osteocalcin level) [Kim 2006]; S175L (natural occuring polymorphism, no significant association with bone mineral density or serum osteocalcin level) [Kim 2006]; A66G (naturally occuring mutation, the MTRR polymorphism leads to a lower affinity for substrate methionine synthase compared to the wild-type enzyme) [Han 2012]; generation of truncation mutant S698DELTA, which shows increased activity with cytochrome c3+ as substrate compared to the wild-type enzyme [Meints 2011]; S698A (site-directed mutagenesis, the mutant shows reduced activity with cytochrome c3+ as substrate compared to the wild-type enzyme, the S698A mutant displays a 6fold reduction in kcat/Km for NADPH) [Meints 2011]; W697H (site-directed mutagenesis, the mutant shows increased activity with cytochrome c3+ as substrate compared to the wild-type enzyme) [Meints 2011]; W697S (site-directed mutagenesis, the mutant shows reduced activity with cytochrome c3+ as substrate compared to the wild-type enzyme) [Meints 2011]; W697F (site-directed mutagenesis, the mutant shows enhanced catalysis, noted by increases in kcat and kcat/Km(NADPH) for steady-state cytochrome c3+ reduction and a 10fold increase in the rate constant associated with hydride transfer, W697F shows a 2.4fold increase in kcat and a 4.8fold increase in catalytic efficiency for NADPH. The mutant displays modest decreases in cytochrome c3+ reduction, a 30fold decrease in the rate of FAD reduction, accumulation of a FADH2-NADP+ charge-transfer complex, and dramatically suppressed rates of interflavin electron transfer) [Meints 2013]; W697Y (site-directed mutagenesis, the mutant shows enhanced catalysis, noted by increases in kcat and kcat/Km(NADPH) for steady-state cytochrome c3+ reduction and a 10fold increase in the rate constant associated with hydride transfer. W697Y shows a 3.4fold increase in kcat and a 6.7fold increase in catalytic efficiency for NADPH. The mutant displays modest decreases in cytochrome c3+ reduction, a 3.5fold decrease in the rate of FAD reduction, accumulation of a FADH2-NADP+ charge-transfer complex, and dramatically suppressed rates of interflavin electron transfer) [Meints 2013]; A312H (site-directed mutangenesis, mutation of the catalytic residue leads to the kinetic coupling of hydride and interflavin electron transfer, and eliminates the formation of the FAD hydroquinone intermediate, substitution of Ala312 for His in MSR weakens NADP(H) binding as the Km for NADPH and Ki for NADP+ increases 6 and 1.7fold, respectively. NADPH reduction of A312H resembles that of native cytochrome P450 reductase, in that it occurs in two discrete kinetic phases, without the transient formation of the E-FADH2-FMN intermediate) [Meints 2014]
Variants in Homo sapiens: A312Q (site-directed mutangenesis, the catalytic site mutant shows a 2.5fold increased Km and a slightly decreased Ki for the coenzyme FAD) [Meints 2014]; common naturally occuring polymorphisms are MTRR 66A>G or MTRR 524C>T, which affect the enzyme activity. Effects of the MTRR genotype on human status with respect to vitmain B6, plasma folate, homocysteine, and plasma cobalamine levels, modeling, detailed overview [Garcia-Minguillan 2014]
Subunits in Homo sapiens: x * 77000, calculation from nucleotide sequence [Leclerc 1998]; monomer (1 * 78000, SDS-PAGE) [Olteanu 2001]; in addition to reductase activity, methionine synthase reductase serves as a special chaperone for methionine synthase [Yamada 2006]; x * 78000, SDS-PAGE [Wolthers 2007a]; the NADP+-bound FNR-like module of MSR spans the NADP(H)-binding domain, the FAD-binding domain, the connecting domain, and part of the extended hinge region [Wolthers 2007a]; the inferred multidomain structure of MSR and the presence of a large linker between the component flavin-containing domains suggest a large degree of conformational flexibility in the protein. MSR fluctuates between closed and open conformations, modeling, overview. Analysis of the complex structure formed between MSR, NADP+ and MS activation domain using the crystal structure, PDB ID 2QTZ, 2O2K, and 3ES9, overview [Rigby 2011]; structure-based analysis of the domain interfaces [Haque 2014]
Molecular weight in Homo sapiens: 77000 Da (x * 77000, calculation from nucleotide sequence) [Leclerc 1998]; 77000 Da (gel filtration) [Olteanu 2001]; 78000 Da (1 * 78000, SDS-PAGE) [Olteanu 2001]; 78000 Da (x * 78000, SDS-PAGE) [Wolthers 2007a]
pH optimum in Homo sapiens: 7.5 (assay at) [Wolthers 2007a, Wolthers 2007b, Meints 2011, Meints 2013, Meints 2014]
Temperature optimum in Homo sapiens: 25 °C (assay at) [Wolthers 2007a, Wolthers 2007b, Meints 2013, Meints 2014, Haque 2014]; 22-25 °C (assay at) [Meints 2011]
Crystal structure in Homo sapiens: MSR NADP(H)/FAD domain complex, sitting drop vapor diffusion method, 4°C, 10 mg/ml protein in 10 mM Tris/HCl, pH 8.0, 0.5 mM DTT, 1 mM EDTA, and 0.05% NaN3, reservoir solution comprising 0.1 M Tris/HCl, pH 7.5, 0.2 M KBr, and 15% PEG 4000, crystal soaking in saturated NADP+ solution, X-ray diffraction structure determination and analysis at 1.9 A resolution [Wolthers 2007a]
Cloning in Homo sapiens: expression in Escherichia coli [Olteanu 2001]; expression of full-length enzyme and flavin-binding domain as GST-tagged proteins [Wolthers 2007b]; gene MTRR, genotyping for the A66G polymorphism and analysis of the association with cancer risk, overview. The G allele and GG variant genotypes are associated with a significantly increased cancer risk [Han 2012]; MTRR genotyping, quantitative real-time PCR enzyme expression analysis [Zhao 2012]; recombinant expression of wild-type and mutant enzymes in Escherichia coli strain Rosetta2(DE3)pLysS [Meints 2014]; gene MTRR, genotyping [Garcia-Minguillan 2014]; gene MTRR, genotyping, and identification and mapping of single nucleotide polymorphisms [Cheng 2015]
Purification in Homo sapiens: recombinant enzyme [Olteanu 2001]; after expression by baculovirus-infected insect cells. the flavin mononuleotide cofactor dissociates readily from enzyme upon dilution, hence it is important to keep the concentration high during purification [Yamada 2006]; recombinant GST-tagged full-length enzyme and flavin-binding domain by glutathione affinity and anion exchange chromatography, followed by ultrafiltration [Wolthers 2007b]
Application in Homo sapiens: medicine (cloning of the cDNA will permit the diagnostic characterization of cblE patients and investigation of the potential role of polymorphisms of this enzyme as a risk factor in hyperhomocysteinemia-linked vascular disease) [Leclerc 1998]; medicine (variant M22/S175 is a genetic determinant of plasma homocysteine levels and has been linked to premature coronary artery disease, Downs syndrome, and neural tube defects) [Olteanu 2004]; medicine (the common variant I22M in methionine synthase reductase combined with low vitamin B12 increases risk for spina bifida) [Wilson 1999]; medicine (study on association of natural polymorphisms I22M (A66G) and S175L (C524T) with bone mineral density and serum osteocalcin levels. No significant association between these two polymorphisms and bone mineral density and serum osteocalcin levels, but the 66G/524C haplotype affects bone turnover rate) [Kim 2006]; diagnostics (the MTRR A66G polymorphism is a potential biomarker for cancer risk) [Han 2012]
Names used in Homo sapiens: MSR [Olteanu 2002, Wolthers 2007a, Wolthers 2007b, Rigby 2011, Meints 2011, Meints 2013, Meints 2014, Haque 2014]; Methionine synthase reductase [Olteanu 2001, Wolthers 2007a, Wolthers 2007b, Rigby 2011, Han 2012, Meints 2011, Zhao 2012, Meints 2013, Meints 2014, Haque 2014, Garcia-Minguillan 2014, Cheng 2015]; MTRR [Kim 2006, Han 2012, Zhao 2012, Garcia-Minguillan 2014, Cheng 2015]; NADPH-dependent diflavin oxidoreductase [Wolthers 2007b]

Protein in Escherichia coli: studied in [Jarrett 1998]
Reaction and mechanism in Escherichia coli: 2 [methionine synthase]-methylcob(III)alamin + 2 S-adenosyl-L-homocysteine + NADP+ = 2 [methionine synthase]-cob(II)alamin + NADPH + H+ + 2 S-adenosyl-L-methionine (under anaerobic growth conditions, oxidized ferredoxin (flavodoxin):NADP+ oxidoreductase accepts a hydride from NADPH and transfers the electron to flavodoxin, generating primarily flavodoxin semiquinone. Under anaerobic conditions the decarboxylation of pyruvate is coupled to reduction of flavodoxin, forming the flavodoxin hydroquinone. These reduced forms of flavodoxin bind to inactive cob(II)alamin enzyme, causing a conformational change that is coupled with dissociation of His759 and protonation of the His759-Asp757-Ser810 triad. Although NADPH oxidation ultimately produces 2 equivalent of flavodoxin semiquinone, only one electron is transferred to methionine synthase during reductive methylation) [Jarrett 1998]
Natural substrates and products in Escherichia coli: [Methionine synthase]-cob(II)alamin + NADPH + S-adenosyl-L-methionine -> ? (the enzyme is involved in reductive activation of methionine synthase:) [Jarrett 1998]
Cofactors in Escherichia coli: NADH (under anaerobic growth conditions, oxidized ferredoxin (flavodoxin):NADP+ oxidoreductase accepts a hydride from NADPH and transfers the electron to flavodoxin, generating primarily flavodoxin semiquinone. Under anaerobic conditions the decarboxylation of pyruvate is coupled to reduction of flavodoxin, forming the flavodoxin hydroquinone. These reduced forms of flavodoxin bind to inactive cob(II)alamin enzyme, leading to a conformational change that is coupled with dissociation of His759 and protonation of the His759-Asp757-Ser810 triad. Although NADPH oxidation ultimately produces 2 equivalent of flavodoxin semiquinone, only one electron is transferred to methionine synthase during reductive methylation) [Jarrett 1998]
Activators (+) in Escherichia coli: reduced flavodoxin (under anaerobic growth conditions, oxidized ferredoxin (flavodoxin):NADP+ oxidoreductase accepts a hydride from NADPH and transfers the electron to flavodoxin, generating primarily flavodoxin semiquinone. Under anaerobic conditions the decarboxylation of pyruvate is coupled to reduction of flavodoxin, forming the flavodoxin hydroquinone. These reduced forms of flavodoxin bind to inactive cob(II)alamin enzyme, leading to a conformational change that is coupled with dissociation of His759 and protonation of the His759-Asp757-Ser810 triad. Although NADPH oxidation ultimately produces 2 equivalent of flavodoxin semiquinone, only one electron is transferred to methionine synthase during reductive methylation) [Jarrett 1998]

References:
[Leclerc 1998] Leclerc, D.; Wilson, A.; Dumas, R.; Gafuik, C.; Song, D.; Watkins, D.; Heng, H.H.Q.; Rommens, J.M.; Scherer, S.W.; Rosenblatt, D.S.; Gravel, R.A. Cloning and mapping of a cDNA for methionine synthase reductase, a flavoprotein defective in patients with homocystinuria (1998), Proc. Natl. Acad. Sci. USA, 95, 3059-3064.
[Jarrett 1998] Jarrett, J.T.; Hoover, D.M.; Ludwig, M.L.; Matthews, R.G. The mechanism of adenosylmethionine-dependent activation of methionine synthase: a rapid kinetic analysis of intermediates in reductive methylation of cob(II)alamin enzyme (1998), Biochemistry, 37, 12649-12658.
[Olteanu 2002] Olteanu, H.; Munson, T.; Banerjee, R. Differences in the efficiency of reductive activation of methionine synthase and exogenous electron acceptors between the common polymorphic variants of human methionine synthase reductase (2002), Biochemistry, 41, 13378-13385.
[Olteanu 2004] Olteanu, H.; Wolthers, K.R.; Munro, A.W.; Scrutton, N.S.; Banerjee, R. Kinetic and thermodynamic characterization of the common polymorphic variants of human methionine synthase reductase (2004), Biochemistry, 43, 1988-1997.
[Olteanu 2001] Olteanu, H.; Banerjee, R. Human methionine synthase reductase, a soluble P-450 reductase-like dual flavoprotein, is sufficient for NADPH-dependent methionine synthase activation (2001), J. Biol. Chem., 276, 35558-35563.
[Wilson 1999] Wilson, A.; Platt, R.; Wu, Q.; Leclerc, D.; Christensen, B.; Yang, H.; Gravel, R.A.; Rozen, R. A common variant in methionine synthase reductase combined with low cobalamin (vitamin B12) increases risk for spina bifida (1999), Mol. Genet. Metab., 67, 317-323.
[Kim 2006] Kim, D.J.; Park, B.L.; Koh, J.M.; Kim, G.S.; Kim, L.H.; Cheong, H.S.; Shin, H.D.; Hong, J.M.; Kim, T.H.; Shin, H.I.; Park, E.K.; Kim, S.Y. Methionine synthase reductase polymorphisms are associated with serum osteocalcin levels in postmenopausal women (2006), Exp. Mol. Med., 38, 519-524.
[Yamada 2006] Yamada, K.; Gravel, R.A.; Toraya, T.; Matthews, R.G. Human methionine synthase reductase is a molecular chaperone for human methionine synthase (2006), Proc. Natl. Acad. Sci. USA, 103, 9476-9481.
[Wolthers 2007a] Wolthers, K.R.; Lou, X.; Toogood, H.S.; Leys, D.; Scrutton, N.S. Mechanism of coenzyme binding to human methionine synthase reductase revealed through the crystal structure of the FNR-like module and isothermal titration calorimetry (2007), Biochemistry, 46, 11833-11844.
[Wolthers 2007b] Wolthers, K.R.; Scrutton, N.S. Protein interactions in the human methionine synthase-methionine synthase reductase complex and implications for the mechanism of enzyme reactivation (2007), Biochemistry, 46, 6696-6709.
[Rigby 2011] Rigby, S.; Lou, X.; Toogood, H.; Wolthers, K.; Scrutton, N. ELDOR spectroscopy reveals that energy landscapes in human methionine synthase reductase are extensively remodelled following ligand and partner protein binding (2011), ChemBioChem, 12, 863-867.
[Han 2012] Han, D.; Shen, C.; Meng, X.; Bai, J.; Chen, F.; Yu, Y.; Jin, Y.; Fu, S. Methionine synthase reductase A66G polymorphism contributes to tumor susceptibility: evidence from 35 case-control studies (2012), Mol. Biol. Rep., 39, 805-816.
[Meints 2011] Meints, C.E.; Gustafsson, F.S.; Scrutton, N.S.; Wolthers, K.R. Tryptophan 697 modulates hydride and interflavin electron transfer in human methionine synthase reductase (2011), Biochemistry, 50, 11131-11142.
[Zhao 2012] Zhao, J.; Yang, X.; Gong, X.; Gu, Z.; Duan, W.; Wang, J.; Ye, Z.; Shen, H.; Shi, K.; Hou, J.; Huang, G.; Jin, L.; Qiao, B.; Wang, H. A functional variant in MTRR intron-1 significantly increases the risk of congenital heart disease in han Chinese population (2012), Circulation, 125, 482-490.
[Meints 2013] Meints, C.E.; Simtchouk, S.; Wolthers, K.R. Aromatic substitution of the FAD-shielding tryptophan reveals its differential role in regulating electron flux in methionine synthase reductase and cytochrome P450 reductase (2013), FEBS J., 280, 1460-1474.
[Meints 2014] Meints, C.E.; Parke, S.M.; Wolthers, K.R. Proximal FAD histidine residue influences interflavin electron transfer in cytochrome P450 reductase and methionine synthase reductase (2014), Arch. Biochem. Biophys., 547, 18-26 .
[Haque 2014] Haque, M.M.; Bayachou, M.; Tejero, J.; Kenney, C.T.; Pearl, N.M.; Im, S.C.; Waskell, L.; Stuehr, D.J. Distinct conformational behaviors of four mammalian dual-flavin reductases (cytochrome P450 reductase, methionine synthase reductase, neuronal nitric oxide synthase, endothelial nitric oxide synthase) determine their unique catalytic profiles (2014), FEBS J., 281, 5325-5340 .
[Garcia-Minguillan 2014] Garcia-Minguillan, C.J.; Fernandez-Ballart, J.D.; Ceruelo, S.; Rios, L.; Bueno, O.; Berrocal-Zaragoza, M.I.; Molloy, A.M.; Ueland, P.M.; Meyer, K.; Murphy, M.M. Riboflavin status modifies the effects of methylenetetrahydrofolate reductase (MTHFR) and methionine synthase reductase (MTRR) polymorphisms on homocysteine (2014), Genes Nutr., 9, 435 .
[Cheng 2015] Cheng, H.; Li, H.; Bu, Z.; Zhang, Q.; Bai, B.; Zhao, H.; Li, R.K.; Zhang, T.; Xie, J. Functional variant in methionine synthase reductase intron-1 is associated with pleiotropic congenital malformations (2015), Mol. Cell. Biochem., 407, 51-56 .